Organism: Streptococcus pyogenes serotype M3 (strain SSI-1)

Sub-pathway: D-ribose 5-phosphate from D-ribulose 5-phosphate (non-oxidative stage)
Step 1 of 1: Ribose-5-phosphate isomerase A, gene rpiA (SPs1245), UniProt P0DF27, EC 5.3.1.6
  aldehydo-D-ribose 5-phosphate = D-ribulose 5-phosphate [RHEA:14657]
  Function: Catalyzes the reversible conversion of ribose-5-phosphate to ribulose 5-phosphate.
  Evidence for the pathway: by sequence model

Sub-pathway: D-glyceraldehyde 3-phosphate and beta-D-fructose 6-phosphate from D-ribose 5-phosphate and D-xylulose 5-phosphate (non-oxidative stage)
Step 2 of 3: Transaldolase, gene tal (SPs0403), UniProt P0DG13, EC 2.2.1.2
  D-sedoheptulose 7-phosphate + D-glyceraldehyde 3-phosphate = D-erythrose 4-phosphate + beta-D-fructose 6-phosphate [RHEA:17053]
  Location: Cytoplasm
  Evidence for the pathway: by sequence model

Pathway: pentose phosphate pathway (carbohydrate degradation) in Streptococcus pyogenes serotype M3 (strain SSI-1).
